# Hematopoietic stem cells
Organism: Homo sapiens
Source: UniProt tissue, tissue

Members (4):
- DSG2, FLT3, GFI1B, IL1RAP